EC 2.8.1.7: cysteine desulfurase (BRENDA) (part 4 of 5)

Subunits:
- N-terminal beta-strand of residues 99-104 is essential for the function of Nfs1p; Saccharomyces cerevisiae [Muhlenhoff 2004]
- cysteine desulfurase NifS4 interacts with XdhC, but not with xanthine dehydrogenase; Rhodobacter capsulatus [Neumann 2007]
- cysteine desulfurase SufS interacts with protein SufE which transfers sulfur to the SufBCD complex to facilitate sulfur liberation from cysteine and donation for Fe-cluster assembly; Escherichia coli [Layer 2007]
- enzyme CpNifS forms dynamic complexes with chloroplast protein CpSufE; Arabidopsis thaliana [Ye 2006]
- enzyme forms a complex in vitro with overexpressed cytosolic scaffold protein ISCU; Homo sapiens [Li 2006]
- x * 42440, calculated from sequence; Chlamydia psittaci [Wen 2019]
- x * 45000, recombinant His-tagged protein, SDS-PAGE; Sulfobacillus acidophilus [Wang 2017]
- x * 47000, isoform Nfs1, SDS-PAGE; Arabidopsis thaliana [Turowski 2012]
- x * 50000, SDS-PAGE; Homo sapiens [Marelja 2013]
- x * 51000, SDS-PAGE; Saccharomyces cerevisiae [Pandey 2012]
- x * 54000, SDS-PAGE; Lentinula edodes [Liu 2015]
- x * 55000, SDS-PAGE; Saccharomyces cerevisiae [Pandey 2013]
- dimer; Escherichia coli [Adinolfi 2009]
- dimer (2 * 42000, SDS-PAGE); Synechocystis sp. [Kato 2000]
- dimer (2 * 46800, calculated from sequence); Haloferax volcanii [Zafrilla 2010]
- dimer (2 * 60200, SDS-PAGE); Haloferax volcanii [Zafrilla 2010]
- dimer (a large domain that binds pyridoxal-5'-phosphate and a smaller domain with the active site cysteine); Synechocystis sp. [Tirupati 2004]
- dimer (crystallization data); Vibrio cyclitrophicus [Liu 2020]
- dimer (homodimer); Bacteria [Frazzon 2003]
- dimer (homodimer, 2 * 44000, SDS-PAGE); Azotobacter vinelandii [Zheng 1993]
- dimer (homodimer, gel filtration); Saccharomyces cerevisiae [Muhlenhoff 2004]
- dimer (subunit 45000, homodimer 91000, purified soluble DndA protein, gel filtration with a Superose 12 10/30 column); Streptomyces lividans [You 2007]
- homodimer; Bacillus subtilis, Escherichia coli, Saccharomyces cerevisiae, Azotobacter vinelandii, Helicobacter pylori [Hidese 2011]
- homodimer (2 * 000, calculated from amino acid sequence); Streptomyces lividans [Chen 2012]
- homodimer (2 * 45000, SDS-PAGE); Escherichia coli, Homo sapiens [Kim 2013a, Marelja 2013]
- homodimer (2 * 45000, calculated from amino acid sequence); Bacillus subtilis [Selbach 2010]
- homodimer (2 * 88800, calculated from amino acid sequence); Escherichia coli [Singh 2013]
- homodimer (x-ray crystallography); Bacillus subtilis [Blauenburg 2016]
- monomer (1 * 46000, SDS-PAGE and modeling of structure); Acidithiobacillus ferrooxidans [Zeng 2007]
- monomer (46000); Acidithiobacillus ferrooxidans [Zeng 2007]
- polymer (x * 45000, SDS-PAGE, high-molecular-weight complex of Nfs1 and Isd11, gel filtration); Saccharomyces cerevisiae [Adam 2006]
- tetramer (heterotetramer, NifU2NifS2); Klebsiella pneumoniae [Kiyasu 2000]

Molecular weight:
- 102000 Da (gel filtration); Saccharomyces cerevisiae [Muhlenhoff 2004]
- 110000 Da (gel filtration); Haloferax volcanii [Zafrilla 2010]
- 113000 Da (gel filtration); Bacillus subtilis [Albrecht 2011]
- 140000 Da (NifU/NifS complex, gel filtration); Klebsiella pneumoniae [Kiyasu 2000]
- 180000-200000 Da (gel filtration); Saccharomyces cerevisiae [Adam 2006]
- 42000 Da (2 * 42000, SDS-PAGE); Synechocystis sp. [Kato 2000]
- 42000 Da (SDS-PAGE); Ruminococcus flavefaciens [Kirby 1998]
- 43200 Da (calculated from nucleotide sequence); Ruminococcus flavefaciens [Kirby 1998]
- 44000 Da (homodimer, 2 * 44000, SDS-PAGE); Azotobacter vinelandii [Zheng 1993]
- 45000 Da (2 * 45000, SDS-PAGE); Escherichia coli, Homo sapiens [Kim 2013a, Marelja 2013]
- 45000 Da (2 * 45000, calculated from amino acid sequence); Bacillus subtilis [Selbach 2010]
- 45000 Da (subunit, SDS-PAGE); Streptomyces lividans [You 2007]
- 45000 Da (x * 45000, SDS-PAGE, high-molecular-weight complex of Nfs1 and Isd11, gel filtration); Saccharomyces cerevisiae [Adam 2006]
- 46000 Da (recombinant IscS by SDS-PAGE); Acidithiobacillus ferrooxidans [Zeng 2007]
- 46000 SDS-PAGE; Acidithiobacillus ferrooxidans [WU 2008]
- 46800 Da (2 * 46800, calculated from sequence); Haloferax volcanii [Zafrilla 2010]
- 47000 Da; Synechocystis sp. [Tirupati 2004]
- 47000 Da (SDS-PAGE, pulse chase electrophosesis); Homo sapiens [Land 1998]
- 47000 Da (immunologically from mitochondrial fraction); Rattus norvegicus [Liew 2005]
- 47000 Da (x * 47000, isoform Nfs1, SDS-PAGE); Arabidopsis thaliana [Turowski 2012]
- 47300 Da (deduced molcular mass); Saccharomyces cerevisiae [Muhlenhoff 2004]
- 49720 Da (calculated); Rattus norvegicus [Liew 2005]
- 50000 Da (x * 50000, SDS-PAGE); Homo sapiens [Marelja 2013]
- 51000 Da (x * 51000, SDS-PAGE); Saccharomyces cerevisiae [Pandey 2012]
- 54000 Da (x * 54000, SDS-PAGE); Lentinula edodes [Liu 2015]
- 55000 Da (x * 55000, SDS-PAGE); Saccharomyces cerevisiae [Pandey 2013]
- 60200 Da (2 * 60200, SDS-PAGE); Haloferax volcanii [Zafrilla 2010]
- 87000 Da (isoenzyme SsCsd1, gel filtration); Synechocystis sp. [Kato 2000]
- 87500 Da (gel filtration); Azotobacter vinelandii [Zheng 1993]
- 88000 Da (gel filtration); Bacillus subtilis [Selbach 2010]
- 88000 Da (isoenzyme SsCsd2, gel filtration); Synechocystis sp. [Kato 2000]
- 88800 Da; Escherichia coli [Singh 2013]
- 90000 Da; Escherichia coli [Kim 2013a]

pH optimum:
- activity is highly sensitive to pH; Azotobacter vinelandii [Zheng 1994]
- 7 (isoenzyme SsCsd1 with L-selenocysteine and isoenzyme SsCsd2 with L-selenocysteine and L-cysteine sulfinic acid as substrates); Synechocystis sp. [Kato 2000]
- 7.4 (assay at); Trypanosoma brucei [Poliak 2010]
- 7.5 (maximal activity is obtained in 50 mM phosphate buffer, pH7.5, 2 M KCl at 65°C); Haloferax volcanii [Zafrilla 2010]
- 7.7 (isoenzyme SsCsd1 with S-cysteine sulfinic acid as substrate); Synechocystis sp. [Kato 2000]
- 8.3-8.6; Ruminococcus flavefaciens [Kirby 1998]
- 8.5; Saccharomyces cerevisiae [Muhlenhoff 2004]

pH range:
- 6.5-10 (pH 6.5: about 45% of maximal activity, pH 10.0: about 45% of maximal activity); Haloferax volcanii [Zafrilla 2010]

Temperature optimum:
- activity is highly sensitive to temperature; Azotobacter vinelandii [Zheng 1994]
- 25 °C (assay at); Trypanosoma brucei [Poliak 2010]
- 30; Acidithiobacillus ferrooxidans [WU 2008]
- 37 °C; Ruminococcus flavefaciens [Kirby 1998]
- 37 °C (assay at); Synechocystis sp., Azotobacter vinelandii, Dickeya chrysanthemi [Kato 2000, Lacourciere 1998, Loiseau 2003]
- 55-60 °C (0-0.5 M KCl gives optimal activities at around 55-60°C.When the KCl concentration is increased to 2.5-3 M, this optimum temperature shifts to between 70-75°C); Haloferax volcanii [Zafrilla 2010]
- 65 °C (assay at); Haloferax volcanii [Zafrilla 2010]
- 70-75 °C (0-0.5 M KCl gives optimal activities at around 55-60°C.When the KCl concentration is increased to 2.5-3 M, this optimum temperature shifts to between 70-75°C); Haloferax volcanii [Zafrilla 2010]

pI:
- 6.1 (isoelectric focusing); Lentinula edodes [Liu 2015]

pH stability:
- 5 10 about 45% residual activity at pH 7.5 and 9.5, almost no activity at pH 5.0 and 10.0; Acidithiobacillus ferrooxidans [WU 2008]

Storage:
- 4°C, purified protein can be stored one month without loss of activity; Acidithiobacillus ferrooxidans [Zeng 2007]
- at 4°C, 1 month, without significant change of activity; Acidithiobacillus ferrooxidans [Zeng 2007]

Crystal structure:
- C327S mutant in complex with pyridoxal 5'-phosphate and in the absence of L-cysteine, hanging drop vapor diffusion method, using 20% (w/v) PEG 3350, 0.1 M sodium acetate, pH 5.5, and 0.2 M ammonium citrate; Streptomyces lividans [Chen 2012]
- CsdA and CsdACsdE complex, hanging drop vapor diffusion method, using 20-30% (w/v) PEG 8000, 0.05 M potassium di-hydrogen phosphate, and 0.1 M MES, pH 6.5 (or pH 5.5), or 20-30% (w/v) PEG 8000, 0.05 M sodium di-hydrogen phosphate, and 0.1 M MES, pH 6.5 (or 0.1 M Tris, pH 8.5); Escherichia coli [Kim 2013b]
- hanging drop vapor diffusion method, complexed with L-propargylglycine; Escherichia coli [Mihara 2002b]
- hanging drop vapor diffusion method, using 0.2 M calcium acetate, 0.1 sodium cacodylate pH 6.5, 40% (v/v) PEG 300; Archaeoglobus fulgidus [Yamanaka 2013]
- homodimer in complex with pyrodoxal 5'-phosphate, alanine, and Cys361-persulfide, sitting drop vapor diffusion method, using 0.1 M HEPES, pH 7.5, 50% (w/v) PEG 400; Bacillus subtilis [Blauenburg 2016]
- homology modeling of structure; Nostoc sp. PCC 7120 = FACHB-418 [Banerjee 2017]
- modeling of structure; Acidithiobacillus ferrooxidans [Zeng 2007]
- structure of mutant C314S in complex with substrate, cysteine, and cofactor, pyridoxal phosphate, at a resolution of 1.80 A. A conformational change is observed in the active site region toward the cysteine substrate to move them close to each other to facilitate the nucleophilic attack; Vibrio cyclitrophicus [Liu 2020]
- structure of the SufS homodimer which adopts a state in which the two monomers are rotated relative to their resting state, displacing a beta-hairpin from its typical position blocking transpersulfurase access to the SufS active site. The active-site beta-hairpin is likely to require adjacent structural elements to function as a beta-latch regulating access to the SufS active site; Escherichia coli [Dunkle 2019]
- structures of SufS including a structure containing an inward-facing persulfide intermediate on residue C364. Structures of SufS variants with substitutions at the dimer interface show changes in dimer geometry, a conserved beta-hairpin structure may play a role in mediating interactions with SufE; Escherichia coli [Dunkle 2020]

Cloning:
- expressed in Escherichia coli; Ruminococcus flavefaciens [Kirby 1998]
- expressed in Escherichia coli BL21 (DE3) Codon Plus cells; Saccharomyces cerevisiae [Pandey 2012, Pandey 2013]
- expressed in Escherichia coli BL21(DE3) cells; Synechocystis sp., Acidithiobacillus ferrooxidans, Streptomyces lividans, Homo sapiens, Escherichia coli, Bacillus subtilis, Lentinula edodes [Behshad 2009, WU 2008, Chen 2012, Marelja 2013, Dai 2015, Kim 2013b, Blauenburg 2016, Liu 2015]
- expressed in Escherichia coli BL21(DE3) RIL cells; Arabidopsis thaliana [Turowski 2012]
- expressed in Escherichia coli C41 cells; Archaeoglobus fulgidus [Yamanaka 2013]
- expressed in Escherichia coli CL100 cells; Bacillus subtilis [Selbach 2010]
- expressed in Escherichia coli Rosetta-Blue(DE3)pLysS cells; Saccharomyces cerevisiae [Terali 2013]
- expressed in Saccharomyces cerevisiae; Cryptosporidium parvum [LaGier 2003]
- expressiion in Escherichia coli; Saccharomyces cerevisiae [Muhlenhoff 2004]
- expression in Escherichia coli; Escherichia coli, Haloferax volcanii, Thermococcus kodakarensis, Sulfobacillus acidophilus, Homo sapiens, Chlamydia psittaci [Lauhon 2004, Zafrilla 2010, Hidese 2014, Wang 2017, Cai 2017, Wen 2019]
- expression in Escherichia coli BL21 (DE3); Acidithiobacillus ferrooxidans [Zeng 2007]
- expression in Escherichia coli BL21(DE3); Rhodobacter capsulatus [Neumann 2007]
- expression in Escherichia coli BL21(DE3) pLysE, expression vector pET15b; Streptomyces lividans [You 2007]
- expression in Escherichia coli DH5a; Escherichia coli [Rojas 2005]
- expression in HeLa cell; Mus musculus [Biederbick 2006]
- wild-type and null mutant; Escherichia coli [Schwartz 2000]

Purification:
- ammonium sulfate precipitation, column chromatography, and Superose 12 gel filtration; Archaeoglobus fulgidus [Yamanaka 2013]
- by one-step affinity chromatography to homogeneity; Acidithiobacillus ferrooxidans [Zeng 2007]
- copurified with IscU; Escherichia coli [Kurihara 2003]
- DEAE-Toyopearl column chromatography and phenyl-Toyopearl column chromatography; Escherichia coli [Zhang 2010]
- Hi-Trap column chromatography; Acidithiobacillus ferrooxidans [WU 2008]
- HiTrap chelating column chromatography, and gel filtration; Arabidopsis thaliana [Turowski 2012]
- isoenzyme SsCsd1, isoenzyme SsCsd2 and isoenzyme SsCsd3; Synechocystis sp. [Kato 2000]
- Ni affinity column chromatography and Superdex 200 gel filtration; Bacillus subtilis [Blauenburg 2016]
- Ni-NTA agarose column chromatography; Saccharomyces cerevisiae [Pandey 2012]
- Ni-NTA agarosecolumn chromatography; Saccharomyces cerevisiae [Pandey 2013]
- Ni-NTA bead chromatography and Superdex 200 gel filtration; Escherichia coli [Kim 2013b]
- Ni2+-NTA affinity column chromatography, Source 30Q anion exchange chromatography, and Superdex 200 gel filtration; Streptomyces lividans [Chen 2012]
- Ni2+-NTA column chromatography; Bacillus subtilis [Albrecht 2011]
- nickel Hi-trap column chromatography; Lentinula edodes [Liu 2015]
- purified as the N-terminal His6 fusion protein; Escherichia coli [Lauhon 2004]
- Q-Sepharose column chromatography and Sephacryl S-200 gel filtration; Bacillus subtilis [Selbach 2010]
- Q-Sepharose column chromatography, and Superdex 75 gel filtration; Escherichia coli [Dai 2015]
- three homologs: CSD, CsdB and IscS; Escherichia coli [Mihara 2000]
- to homogeneity with a HiTrap chelating column; Streptomyces lividans [You 2007]

Names used:
- alr2495; Nostoc sp. PCC 7120 = FACHB-418 [Banerjee 2017]
- c-ISCS; Homo sapiens [Li 2006]
- CD0387; Synechocystis sp. [Behshad 2009]
- CD630_12790; Clostridioides difficile [Giordano 2018]
- CpNifS; Arabidopsis thaliana [Van Hoewyk 2007]
- CPSIT_0959; Chlamydia psittaci [Wen 2019]
- CSD; Thermococcus kodakarensis [Hidese 2014]
- CsdA; Escherichia coli [Hidese 2011, Kim 2013b]
- CsdB; Escherichia coli [Hidese 2011]
- CysD; Trypanosoma brucei [Poliak 2010]
- cysteine desulfurase; Mus musculus, Streptomyces lividans, Acidithiobacillus ferrooxidans, Escherichia coli, Arabidopsis thaliana, Trypanosoma brucei [Canal 2007, You 2007, Zeng 2007, Layer 2007, Van Hoewyk 2007, Mihara 2008, Wu 2008, Sendra 2007, Poliak 2010, Wang 2019]
- cysteine desulphurase; Thermococcus kodakarensis, Saccharomyces cerevisiae, Agrobacterium tumefaciens [Hidese 2014, Terali 2013, Bhubhanil 2014]
- cysteine:SufU sulfurtransferase; Bacillus subtilis [Selbach 2010]
- DndA; Streptomyces lividans [You 2007, Chen 2012]
- hAPE; Mycoplasma pneumoniae [Grosshennig 2016]
- IcsS; Escherichia coli [Wang 2019]
- IscS; Escherichia coli, Acidithiobacillus ferrooxidans, Archaeoglobus fulgidus, Mycobacterium tuberculosis [Forlani 2005, Lauhon 2004, Zeng 2007, Mihara 2008, Wu 2008, Zhang 2010, Adinolfi 2009, WU 2008, Hidese 2011, Yamanaka 2013, Kim 2013a, Kim 2012, Rybniker 2014]
- IscS2; Clostridioides difficile [Giordano 2018]
- L-cysteine desulfurase; Rhodobacter capsulatus, Archaeoglobus fulgidus, Homo sapiens [Neumann 2007, Yamanaka 2013, Marelja 2013]
- Lecsl; Lentinula edodes [Liu 2015]
- Nfs; Trypanosoma brucei [Kovarova 2014]
- Nfs (formerly IscS2); Trypanosoma brucei [Poliak 2010]
- Nfs1; Saccharomyces cerevisiae, Mus musculus, Homo sapiens [Adam 2006, Canal 2007, Hidese 2011, Marelja 2013, Song 2012, Terali 2013, Pandey 2013, Cai 2017]
- Nfs1 (isoform); Arabidopsis thaliana [Turowski 2012]
- Nfs1p; Saccharomyces cerevisiae [Nakai 2004, Muhlenhoff 2004, Pandey 2012]
- Nfs2 (isoform); Arabidopsis thaliana [Turowski 2012]
- NIFS; Azotobacter vinelandii, Helicobacter pylori [Hidese 2011]
- NifS4; Rhodobacter capsulatus [Neumann 2007]
- Slr0077; Synechocystis sp. [Kessler 2004]
- Slr0077/SufS; Synechocystis sp. [Tirupati 2004]
- Slr0387; Synechocystis sp. [Behshad 2004]
- Sspa; Vibrio cyclitrophicus [Liu 2020]
- stringent starvation protein A; Vibrio cyclitrophicus [Liu 2020]
- SufS; Escherichia coli, Bacillus subtilis, Haloferax volcanii, Sulfobacillus acidophilus, Nostoc sp. PCC 7120 = FACHB-418 [Layer 2007, Sendra 2007, Hidese 2011, Selbach 2010, Albrecht 2011, Zafrilla 2010, Dai 2015, Singh 2013, Blauenburg 2016, Wang 2017, Dunkle 2020, Banerjee 2017]
- SufS2; Agrobacterium tumefaciens [Bhubhanil 2014]

References:
[Kiyasu 2000] Kiyasu, T.; Asakura, A.; Nagahashi, Y.; Hoshino, T. Contribution of cysteine desulfurase (NifS protein) to the biotin synthase reaction of Escherichia coli (2000), J. Bacteriol., 182, 2879-2885.
[Frazzon 2003] Frazzon, J.; Dean, D.R. Formation of iron-sulfur clusters in bacteria: an emerging field in bioinorganic chemistry (2003), Curr. Opin. Chem. Biol., 7, 166-173.
[Kato 2000] Kato, S.; Mihara, H.; Kurihara, T.; Yoshimura, T.; Esaki, N. Gene cloning, purification, and characterization of two cyanobacterial NifS homologs driving iron-sulfur cluster formation (2000), Biosci. Biotechnol. Biochem., 64, 2412-2419.
[Lacourciere 1998] Lacourciere, G.M.; Stadtman, T.C. The NIFS protein can function as a selenide delivery protein in the biosynthesis of selenophosphate (1998), J. Biol. Chem., 273, 30921-30926.
[Land 1998] Land, T.; Rouault, T.A. Targeting of a human iron-sulfur cluster assembly enzyme, nifs, to different subcellular compartments is regulated through alternative AUG utilization (1998), Mol. Cell, 2, 807-815.
[Loiseau 2003] Loiseau, L.; Ollagnier-de-Choudens, S.; Nachin, L.; Fontecave, M.; Barras, F. Biogenesis of Fe-S cluster by the bacterial Suf system: SufS and SufE form a new type of cysteine desulfurase (2003), J. Biol. Chem., 278, 38352-38359.
[Mihara 2002b] Mihara, H.; Fujii, T.; Kato, S.; Kurihara, T.; Hata, Y.; Esaki, N. Structure of external aldimine of Escherichia coli CsdB, an IscS/NifS homolog: implications for its specificity toward selenocysteine (2002), J. Biochem., 131, 679-685.
[Zheng 1993] Zheng, L.; White, R.H.; Cash, V.L.; Jack, R.F.; Dean, D.R. Cysteine desulfurase activity indicates a role for NIFS in metallocluster biosynthesis (1993), Proc. Natl. Acad. Sci. USA, 90, 2754-2758.
[Mihara 2000] Mihara, H.; Kurihara, T.; Yoshimura, T.; Esaki, N. Kinetic and mutational studies of three NifS homologs from Escherichia coli: mechanistic difference between L-cysteine desulfurase and L-selenocysteine lyase reactions (2000), J. Biochem., 127, 559-567.
[Zheng 1994] Zheng, L.; White, R.H.; Cash, V.L.; Dean, D.R. Mechanism for the desulfurization of L-cysteine catalyzed by the nifS gene product (1994), Biochemistry, 33, 4714-4720.
[Schwartz 2000] Schwartz, C.J.; Djaman, O.; Imlay, J.A.; Kiley, P.J. The cysteine desulfurase, IscS, has a major role in in vivo Fe-S cluster formation in Escherichia coli (2000), Proc. Natl. Acad. Sci. USA, 97, 9009-9014.
[Kurihara 2003] Kurihara, T.; Mihara, H.; Kato, S.; Yoshimura, T.; Esaki, N. Assembly of iron-sulfur clusters mediated by cysteine desulfurases, IscS, CsdB and CSD, from Escherichia coli (2003), Biochim. Biophys. Acta, 1647, 303-309.
[LaGier 2003] LaGier, M.J.; Tachezy, J.; Stejskal, F.; Kutisova, K.; Keithly, J.S. Mitochondrial-type iron-sulfur cluster biosynthesis genes (IscS and IscU) in the apicomplexan Cryptosporidium parvum (2003), Microbiology, 149, 3519-3530.
[Kirby 1998] Kirby, J.; Wright, F.; Flint, H.J. A cysteine desulphurase gene from the cellulolytic rumen anaerobe Ruminococcus flavefaciens (1998), Biochim. Biophys. Acta, 1368, 233-237.
[Kessler 2004] Kessler, D. Slr0077 of Synechocystis has cysteine desulfurase as well as cystine lyase activity (2004), Biochem. Biophys. Res. Commun., 320, 571-577.
[Tirupati 2004] Tirupati, B.; Vey, J.L.; Drennan, C.L.; Bollinger, J.M.jr. Kinetic and structural characterization of Slr0077/SufS, the essential cysteine desulfurase from Synechocystis sp. PCC 6803 (2004), Biochemistry, 43, 12210-12219.
[Behshad 2004] Behshad, E.; Parkin, S.E.; Bollinger, J.M.jr. Mechanism of cysteine desulfurase Slr0387 from Synechocystis sp. PCC 6803: Kinetic analysis of cleavage of the persulfide intermediate by chemical reductants (2004), Biochemistry, 43, 12220-12226.
[Adam 2006] Adam, A.C.; Bornhövd, C.; Prokisch, H.; Neupert, W.; Hell, K. the Nfs1 interacting protein Isd11 has an essential role in Fe/S cluster biogenesis in mitochondria (2006), EMBO J., 25, 174-183.
[Forlani 2005] Forlani, F.; Cereda, A.; Freuer, A.; Nimtz, M.; Leimkühler, S.; Pagani, S. The cysteine-desulfurase IscS promotes the production of the rhodanese RhdA in the persulfurated form (2005), FEBS Lett., 579, 6786-6790.
[Nakai 2004] Nakai, Y.; Umeda, N.; Suzuki, T.; Nakai, M.; Hayashi, H.; Watanabe, K.; Kagamiyama, H. Yeast Nfs1p is involved in thio-modification of both mitochondrial and cytoplasmic tRNAs (2004), J. Biol. Chem., 279, 12363-12368.
[Lauhon 2004] Lauhon, C.T.; Skovran, E.; Urbina, H.D.; Downs, D.M.; Vickery, L.E. Substitutions in an active site loop of Escherichia coli IscS result in specific defects in Fe-S cluster and thionucleoside biosynthesis in vivo (2004), J. Biol. Chem., 279, 19551-19558.
[Muhlenhoff 2004] Muhlenhoff, U.; Balk, J.; Richhardt, N.; Kaiser, J.T.; Sipos, K.; Kispal, G.; Lill, R. Functional characterization of the eukaryotic cysteine desulfurase Nfs1p from Saccharomyces cerevisiae (2004), J. Biol. Chem., 279, 36906-36915.
[Liew 2005] Liew, Y.F.; Shaw, N.S. Mitochondrial cysteine desulfurase iron-sulfur cluster S and aconitase are post-transcriptionally regulated by dietary iron in skeletal muscle of rats (2005), J. Nutr., 135, 2151-2158.
[Rojas 2005] Rojas, D.M.; Vasquez, C.C. Sensitivity to potassium tellurite of Escherichia coli cells deficient in CSD, CsdB and IscS cysteine desulfurases (2005), Res. Microbiol., 156, 465-471.
[Canal 2007] Canal, F.; Fosset, C.; Chauveau, M.J.; Drapier, J.C.; Bouton, C. Regulation of the cysteine desulfurase Nfs1 and the scaffold protein IscU in macrophages stimulated with interferon-gamma and lipopolysaccharide (2007), Arch. Biochem. Biophys., 465, 282-292.
[You 2007] You, D.; Wang, L.; Yao, F.; Zhou, X.; Deng, Z. A novel DNA modification by sulfur: DndA is a NifS-like cysteine desulfurase capable of assembling DndC as an iron-sulfur cluster protein in Streptomyces lividans (2007), Biochemistry, 46, 6126-6133.
[Neumann 2007] Neumann, M.; Stoecklein, W.; Walburger, A.; Magalon, A.; Leimkuehler, S. Identification of a Rhodobacter capsulatus L-cysteine desulfurase that sulfurates the molybdenum cofactor when bound to XdhC and before its insertion into xanthine dehydrogenase (2007), Biochemistry, 46, 9586-9595.
[Zeng 2007] Zeng, J.; Zhang, Y.; Liu, Y.; Zhang, X.; Xia, L.; Liu, J.; Qiu, G. Expression, purification and characterization of a cysteine desulfurase, IscS, from Acidithiobacillus ferrooxidans (2007), Biotechnol. Lett., 29, 1983-1990.
[Li 2006] Li, K.; Tong, W.H.; Hughes, R.M.; Rouault, T.A. Roles of the mammalian cytosolic cysteine desulfurase, ISCS, and scaffold protein, ISCU, in iron-sulfur cluster assembly (2006), J. Biol. Chem., 281, 12344-12351.
[Ye 2006] Ye, H.; Abdel-Ghany, S.E.; Anderson, T.D.; Pilon-Smits, E.A.; Pilon, M. CpSufE activates the cysteine desulfurase CpNifS for chloroplastic Fe-S cluster formation (2006), J. Biol. Chem., 281, 8958-8969.
[Layer 2007] Layer, G.; Gaddam, S.A.; Ayala-Castro, C.N.; Ollagnier-de Choudens, S.; Lascoux, D.; Fontecave, M.; Outten, F.W. SufE transfers sulfur from SufS to SufB for iron-sulfur cluster assembly (2007), J. Biol. Chem., 282, 13342-13350.
[Biederbick 2006] Biederbick, A.; Stehling, O.; Roesser, R.; Niggemeyer, B.; Nakai, Y.; Elsaesser, H.P.; Lill, R. Role of human mitochondrial Nfs1 in cytosolic iron-sulfur protein biogenesis and iron regulation (2006), Mol. Cell. Biol., 26, 5675-5687.
[Van Hoewyk 2007] Van Hoewyk, D.; Abdel-Ghany, S.E.; Cohu, C.M.; Herbert, S.K.; Kugrens, P.; Pilon, M.; Pilon-Smits, E.A. Chloroplast iron-sulfur cluster protein maturation requires the essential cysteine desulfurase CpNifS (2007), Proc. Natl. Acad. Sci. USA, 104, 5686-5691.
[Mihara 2008] Mihara, H.; Hidese, R.; Yamane, M.; Kurihara, T.; Esaki, N. The iscS gene deficiency affects the expression of pyrimidine metabolism genes (2008), Biochem. Biophys. Res. Commun., 372, 407-411.
[Wu 2008] Wu, G.; Li, P.; Wu, X. Regulation of Escherichia coli IscS desulfurase activity by ferrous iron and cysteine (2008), Biochem. Biophys. Res. Commun., 374, 399-404.
[Sendra 2007] Sendra, M.; Ollagnier de Choudens, S.; Lascoux, D.; Sanakis, Y.; Fontecave, M. The SUF iron-sulfur cluster biosynthetic machinery: sulfur transfer from the SUFS-SUFE complex to SUFA (2007), FEBS Lett., 581, 1362-1368.
[Behshad 2009] Behshad, E.; Bollinger, J.M. Kinetic analysis of cysteine desulfurase CD0387 from Synechocystis sp. PCC 6803: formation of the persulfide intermediate (2009), Biochemistry, 48, 12014-12023.
[Poliak 2010] Poliak, P.; Van Hoewyk, D.; Obornik, M.; Zikova, A.; Stuart, K.D.; Tachezy, J.; Pilon, M.; Lukes, J. Functions and cellular localization of cysteine desulfurase and selenocysteine lyase in Trypanosoma brucei (2010), FEBS J., 277, 383-393.
[Zhang 2010] Zhang, W.; Urban, A.; Mihara, H.; Leimkuehler, S.; Kurihara, T.; Esaki, N. IscS functions as a primary sulfur-donating enzyme by interacting specifically with MoeB and MoaD in the biosynthesis of molybdopterin in Escherichia coli (2010), J. Biol. Chem., 285, 2302-2308.
[Adinolfi 2009] Adinolfi, S.; Iannuzzi, C.; Prischi, F.; Pastore, C.; Iametti, S.; Martin, S.R.; Bonomi, F.; Pastore, A. Bacterial frataxin CyaY is the gatekeeper of iron-sulfur cluster formation catalyzed by IscS (2009), Nat. Struct. Mol. Biol., 16, 390-396.
[WU 2008] WU, A.; ZHANG, Y.; ZHENG, C.; DAI, Y.; LIU, Y.; ZENG, J.; GU, G.; LIU, J. Purification and enzymatic characteristics of cysteine desulfurase, IscS, in Acidithiobacillus ferrooxidans ATCC 23270 (2008), Trans. Nonferrous Met. Soc. China, 18, 1450-1457.
[Hidese 2011] Hidese, R.; Mihara, H.; Esaki, N. Bacterial cysteine desulfurases: versatile key players in biosynthetic pathways of sulfur-containing biofactors (2011), Appl. Microbiol. Biotechnol., 91, 47-61.
[Pandey 2012] Pandey, A.; Golla, R.; Yoon, H.; Dancis, A.; Pain, D. Persulfide formation on mitochondrial cysteine desulfurase: enzyme activation by a eukaryote-specific interacting protein and Fe-S cluster synthesis (2012), Biochem. J., 448, 171-187.
[Selbach 2010] Selbach, B.; Earles, E.; Dos Santos, P.C. Kinetic analysis of the bisubstrate cysteine desulfurase SufS from Bacillus subtilis (2010), Biochemistry, 49, 8794-8802.
[Yamanaka 2013] Yamanaka, Y.; Zeppieri, L.; Nicolet, Y.; Marinoni, E.N.; de Oliveira, J.S.; Odaka, M.; Dean, D.R.; Fontecilla-Camps, J.C. Crystal structure and functional studies of an unusual L-cysteine desulfurase from Archaeoglobus fulgidus (2013), Dalton Trans., 42, 3092-3099.
[Albrecht 2011] Albrecht, A.G.; Peuckert, F.; Landmann, H.; Miethke, M.; Seubert, A.; Marahiel, M.A. Mechanistic characterization of sulfur transfer from cysteine desulfurase SufS to the iron-sulfur scaffold SufU in Bacillus subtilis (2011), FEBS Lett., 585, 465-470.
[Kim 2013a] Kim, J.H.; Frederick, R.O.; Reinen, N.M.; Troupis, A.T.; Markley, J.L. [2Fe-2S]-Ferredoxin binds directly to cysteine desulfurase and supplies an electron for iron-sulfur cluster assembly but is displaced by the scaffold protein or bacterial frataxin (2013), J. Am. Chem. Soc., 135, 8117-8120.
[Turowski 2012] Turowski, V.R.; Busi, M.V.; Gomez-Casati, D.F. Structural and functional studies of the mitochondrial cysteine desulfurase from Arabidopsis thaliana (2012), Mol. Plant, 5, 1001-1010.
[Chen 2012] Chen, F.; Zhang, Z.; Lin, K.; Qian, T.; Zhang, Y.; You, D.; He, X.; Wang, Z.; Liang, J.; Deng, Z.; Wu, G. Crystal structure of the cysteine desulfurase DndA from Streptomyces lividans which is involved in DNA phosphorothioation (2012), PLoS ONE, 7, e36635.
[Marelja 2013] Marelja, Z.; Mullick Chowdhury, M.; Dosche, C.; Hille, C.; Baumann, O.; Loehmannsroeben, H.G.; Leimkuehler, S. The L-cysteine desulfurase NFS1 is localized in the cytosol where it provides the sulfur for molybdenum cofactor biosynthesis in humans (2013), PLoS ONE, 8, e60869.
[Song 2012] Song, J.Y.; Marszalek, J.; Craig, E.A. Cysteine desulfurase Nfs1 and Pim1 protease control levels of Isu, the Fe-S cluster biogenesis scaffold (2012), Proc. Natl. Acad. Sci. USA, 109, 10370-10375.
[Kim 2012] Kim, J.H.; Tonelli, M.; Markley, J.L. Disordered form of the scaffold protein IscU is the substrate for iron-sulfur cluster assembly on cysteine desulfurase (2012), Proc. Natl. Acad. Sci. USA, 109, 454-459.
[Zafrilla 2010] Zafrilla, B.; Martinez-Espinosa, R.M.; Esclapez, J.; Perez-Pomares, F.; Bonete, M.J. SufS protein from Haloferax volcanii involved in Fe-S cluster assembly in haloarchaea (2010), Biochim. Biophys. Acta, 1804, 1476-1482.
[Hidese 2014] Hidese, R.; Inoue, T.; Imanaka, T.; Fujiwara, S. Cysteine desulphurase plays an important role in environmental adaptation of the hyperthermophilic archaeon Thermococcus kodakarensis (2014), Mol. Microbiol., 93, 331-345.
[Terali 2013] Terali, K.; Beavil, R.L.; Pickersgill, R.W.; van der Giezen, M. The effect of the adaptor protein Isd11 on the quaternary structure of the eukaryotic cysteine desulphurase Nfs1 (2013), Biochem. Biophys. Res. Commun., 440, 235-240.
[Rybniker 2014] Rybniker, J.; Pojer, F.; Marienhagen, J.; Kolly, G.S.; Chen, J.M.; van Gumpel, E.; Hartmann, P.; Cole, S.T. The cysteine desulfurase IscS of Mycobacterium tuberculosis is involved in iron-sulfur cluster biogenesis and oxidative stress defence (2014), Biochem. J., 459, 467-478.
[Dai 2015] Dai, Y.; Kim, D.; Dong, G.; Busenlehner, L.S.; Frantom, P.A.; Outten, F.W. SufE D74R substitution alters active site loop dynamics to further enhance SufE interaction with the SufS cysteine desulfurase (2015), Biochemistry, 54, 4824-4833.
[Kovarova 2014] Kovarova, J.; Horakova, E.; Changmai, P.; Vancova, M.; Luke?, J. Mitochondrial and nucleolar localization of cysteine desulfurase Nfs and the scaffold protein Isu in Trypanosoma brucei (2014), Eukaryot. Cell, 13, 353-362.
[Kim 2013b] Kim, S.; Park, S. Structural changes during cysteine desulfurase CsdA and sulfur acceptor CsdE interactions provide insight into the trans-persulfuration (2013), J. Biol. Chem., 288, 27172-27180.
[Singh 2013] Singh, H.; Dai, Y.; Outten, F.W.; Busenlehner, L.S. Escherichia coli SufE sulfur transfer protein modulates the SufS cysteine desulfurase through allosteric conformational dynamics (2013), J. Biol. Chem., 288, 36189-36200.
[Pandey 2013] Pandey, A.; Gordon, D.M.; Pain, J.; Stemmler, T.L.; Dancis, A.; Pain, D. Frataxin directly stimulates mitochondrial cysteine desulfurase by exposing substrate-binding sites, and a mutant Fe-S cluster scaffold protein with frataxin-bypassing ability acts similarly (2013), J. Biol. Chem., 288, 36773-36786.
[Bhubhanil 2014] Bhubhanil, S.; Niamyim, P.; Sukchawalit, R.; Mongkolsuk, S. Cysteine desulphurase-encoding gene sufS2 is required for the repressor function of RirA and oxidative resistance in Agrobacterium tumefaciens (2014), Microbiology, 160, 79-90.
[Grosshennig 2016] Grosshennig, S.; Ischebeck, T.; Gibhardt, J.; Busse, J.; Feussner, I.; Stuelke, J. Hydrogen sulfide is a novel potential virulence factor of Mycoplasma pneumoniae: characterization of the unusual cysteine desulfurase/desulfhydrase HapE (2016), Mol. Microbiol., 100, 42-54.
[Blauenburg 2016] Blauenburg, B.; Mielcarek, A.; Altegoer, F.; Fage, C.D.; Linne, U.; Bange, G.; Marahiel, M.A. Crystal structure of Bacillus subtilis cysteine desulfurase SufS and its dynamic interaction with frataxin and scaffold protein SufU (2016), PLoS ONE, 11, e0158749.
[Liu 2015] Liu, Y.; Lei, X.Y.; Chen, L.F.; Bian, Y.B.; Yang, H.; Ibrahim, S.A.; Huang, W. A novel cysteine desulfurase influencing organosulfur compounds in Lentinula edodes (2015), Sci. Rep., 5, 10047.
[Wang 2017] Wang, Y.; Liu, Q.; Zhou, H.; Chen, X. Expression, purification and function of cysteine desulfurase from Sulfobacillus acidophilus TPY isolated from deep-sea hydrothermal vent (2017), 3 Biotech, 7, 360 .
[Dunkle 2020] Dunkle, J.; Bruno, M.; Frantom, P. Structural evidence for a latch mechanism regulating access to the active site of SufS-family cysteine desulfurases (2020), Acta Crystallogr. Sect. D, 76, 291-301 .
[Banerjee 2017] Banerjee, M.; Chakravarty, D.; Ballal, A. Molecular basis of function and the unusual antioxidant activity of a cyanobacterial cysteine desulfurase (2017), Biochem. J., 474, 2435-2447 .
[Cai 2017] Cai, K.; Tonelli, M.; Frederick, R.O.; Markley, J.L. Human mitochondrial ferredoxin 1 (FDX1) and ferredoxin 2 (FDX2) both bind cysteine desulfurase and donate electrons for iron-sulfur cluster biosynthesis (2017), Biochemistry, 56, 487-499 .
[Dunkle 2019] Dunkle, J.A.; Bruno, M.R.; Outten, F.W.; Frantom, P.A. Structural evidence for dimer-interface-driven regulation of the type II cysteine desulfurase, SufS (2019), Biochemistry, 58, 687-696 .
[Wang 2019] Wang, J.; Guo, X.; Li, H.; Qi, H.; Qian, J.; Yan, S.; Shi, J.; Niu, W. Hydrogen sulfide from cysteine desulfurase, not 3-mercaptopyruvate sulfurtransferase, contributes to sustaining cell growth and bioenergetics in E. coli under anaerobic conditions (2019), Front. Microbiol., 10, 2357 .
[Giordano 2018] Giordano, N.; Hastie, J.; Smith, A.; Foss, E.; Gutierrez-Munoz, D.; Carlson, P.J. Cysteine desulfurase IscS2 plays a role in oxygen resistance in Clostridium difficile (2018), Infect. Immun., 86, e00326 .
[Wen 2019] Wen, Y.; Chen, Y.; Li, L.; Xu, M.; Tan, Y.; Li, Y.; Wang, C.; Chen, Q.; Kuang, X.; Wu, Y. Localization and characterization of a putative cysteine desulfurase in Chlamydia psittaci (2019), J. Cell. Biochem., 120, 4409-4422 .
[Liu 2020] Liu, L.; Jiang, S.; Xing, M.; Chen, C.; Lai, C.; Li, N.; Liu, G.; Wu, D.; Gao, H.; Hong, L.; Tan, P.; Chen, S.; Deng, Z.; Wu, G.; Wang, L. Structural analysis of an L-cysteine desulfurase from an Ssp DNA phosphorothioation system (2020), mBio, 11, e00488 .